lead acetate (part 5 of 6)
Mus musculus, Comparative Toxicogenomics Database, MeSH C008261

- [[[Microplastics results in increased abundance of [Polyvinyl Chloride co-treated with Polyethylene]] co-treated with [lead acetate results in increased abundance of Lead]] affects lipid metabolic process] which results in increased abundance of Cholesterol, LDL, in Serum (PMID 38180308)
- Acetylcysteine inhibits the reaction [[cupric chloride results in increased abundance of Copper] promotes the reaction [[[lead acetate results in increased abundance of Lead] which results in increased lipid oxidation] which results in increased abundance of Malondialdehyde]], in Neurons, Cell Line, Transformed (PMID 40010429)
- Acetylcysteine inhibits the reaction [[lead acetate results in increased abundance of Lead] promotes the reaction [[[cupric chloride results in increased abundance of Copper] which results in increased lipid oxidation] which results in increased abundance of Malondialdehyde]], in Neurons, Cell Line, Transformed (PMID 40010429)
- Clotrimazole inhibits the reaction [lead acetate results in increased lipid oxidation], in Erythrocytes (PMID 22033380)
- [cupric chloride results in increased abundance of Copper] promotes the reaction [[[lead acetate results in increased abundance of Lead] which results in increased lipid oxidation] which results in increased abundance of Malondialdehyde], in Neurons, Cell Line, Transformed (PMID 40010429)
- Curcumin inhibits the reaction [lead acetate results in increased lipid oxidation], in Brain (PMID 23292317)
- Curcumin inhibits the reaction [lead acetate results in increased lipid oxidation], in Kidney (PMID 23292317)
- Curcumin inhibits the reaction [lead acetate results in increased lipid oxidation], in Liver (PMID 23292317)
- [diallyl disulfide co-treated with Clotrimazole] inhibits the reaction [lead acetate results in increased lipid oxidation], in Erythrocytes (PMID 22033380)
- diallyl disulfide inhibits the reaction [lead acetate results in increased lipid oxidation], in Erythrocytes (PMID 22033380)
- Fatty Acids, Omega-3 inhibits the reaction [lead acetate results in increased lipid oxidation], in Brain (PMID 35527006)
- Fatty Acids, Omega-3 inhibits the reaction [[lead acetate results in increased lipid oxidation] which results in increased abundance of Malondialdehyde], in Brain (PMID 35527006)
- Glycine inhibits the reaction [lead acetate results in increased lipid oxidation], in Testis (PMID 36088639)
- Glycine inhibits the reaction [lead acetate results in increased lipid oxidation], in Spermatozoa (PMID 36088639)
- Glycine inhibits the reaction [[lead acetate results in increased lipid oxidation] which results in increased abundance of Thiobarbituric Acid Reactive Substances], in Testis (PMID 36088639)
- Glycine inhibits the reaction [[lead acetate results in increased lipid oxidation] which results in increased abundance of Thiobarbituric Acid Reactive Substances], in Spermatozoa (PMID 36088639)
- [lead acetate results in increased abundance of Lead] promotes the reaction [[[cupric chloride results in increased abundance of Copper] which results in increased lipid oxidation] which results in increased abundance of Malondialdehyde], in Neurons, Cell Line, Transformed (PMID 40010429)
- [lead acetate results in increased abundance of Lead] which results in increased lipid oxidation, in Testis (PMID 36484981)
- [lead acetate results in increased abundance of Lead] which results in increased lipid oxidation, in Spermatozoa (PMID 36484981)
- [lead acetate results in increased abundance of Lead] which results in increased lipid oxidation, in Neurons, Cell Line, Transformed (PMID 40010429)
- [[lead acetate results in increased abundance of Lead] which results in increased lipid oxidation] which results in increased abundance of Malondialdehyde, in Neurons, Cell Line, Transformed (PMID 40010429)
- [[lead acetate results in increased abundance of Lead] which results in increased lipid oxidation] which results in increased abundance of Thiobarbituric Acid Reactive Substances, in Testis (PMID 36484981)
- [[lead acetate results in increased abundance of Lead] which results in increased lipid oxidation] which results in increased abundance of Thiobarbituric Acid Reactive Substances, in Spermatozoa (PMID 36484981)
- lead acetate results in increased lipid oxidation, in Brain (PMID 23292317, 23501611, 23855546)
- lead acetate results in increased lipid oxidation, in Erythrocytes (PMID 22033380)
- lead acetate results in increased lipid oxidation, in Liver (PMID 23292317, 30623991)
- lead acetate results in increased lipid oxidation, in Kidney (PMID 23292317)
- lead acetate results in increased lipid oxidation, in Testis (PMID 36088639)
- lead acetate results in increased lipid oxidation, in Spermatozoa (PMID 36088639)
- [lead acetate results in increased lipid oxidation] which results in increased abundance of Malondialdehyde, in Liver (PMID 30623991)
- [lead acetate results in increased lipid oxidation] which results in increased abundance of Malondialdehyde, in Brain (PMID 35527006)
- [lead acetate results in increased lipid oxidation] which results in increased abundance of Thiobarbituric Acid Reactive Substances, in Brain (PMID 23855546)
- [lead acetate results in increased lipid oxidation] which results in increased abundance of Thiobarbituric Acid Reactive Substances, in Testis (PMID 36088639)
- [lead acetate results in increased lipid oxidation] which results in increased abundance of Thiobarbituric Acid Reactive Substances, in Spermatozoa (PMID 36088639)
- mitoquinone inhibits the reaction [[cupric chloride results in increased abundance of Copper] promotes the reaction [[[lead acetate results in increased abundance of Lead] which results in increased lipid oxidation] which results in increased abundance of Malondialdehyde]], in Neurons, Cell Line, Transformed (PMID 40010429)
- mitoquinone inhibits the reaction [[lead acetate results in increased abundance of Lead] promotes the reaction [[[cupric chloride results in increased abundance of Copper] which results in increased lipid oxidation] which results in increased abundance of Malondialdehyde]], in Neurons, Cell Line, Transformed (PMID 40010429)
- puerarin inhibits the reaction [lead acetate results in increased lipid oxidation], in Brain (PMID 23501611)
- Quercetin inhibits the reaction [lead acetate results in increased lipid oxidation], in Brain (PMID 23855546)
- Quercetin inhibits the reaction [[lead acetate results in increased lipid oxidation] which results in increased abundance of Thiobarbituric Acid Reactive Substances], in Brain (PMID 23855546)
- [S-allylcysteine co-treated with Clotrimazole] inhibits the reaction [lead acetate results in increased lipid oxidation], in Erythrocytes (PMID 22033380)
- S-allylcysteine inhibits the reaction [lead acetate results in increased lipid oxidation], in Erythrocytes (PMID 22033380)
- Taurine inhibits the reaction [[[lead acetate results in increased abundance of Lead] which results in increased lipid oxidation] which results in increased abundance of Thiobarbituric Acid Reactive Substances], in Testis (PMID 36484981)
- Taurine inhibits the reaction [[[lead acetate results in increased abundance of Lead] which results in increased lipid oxidation] which results in increased abundance of Thiobarbituric Acid Reactive Substances], in Spermatozoa (PMID 36484981)
- tetrathiomolybdate inhibits the reaction [[cupric chloride results in increased abundance of Copper] promotes the reaction [[[lead acetate results in increased abundance of Lead] which results in increased lipid oxidation] which results in increased abundance of Malondialdehyde]], in Neurons, Cell Line, Transformed (PMID 40010429)
- tetrathiomolybdate inhibits the reaction [[lead acetate results in increased abundance of Lead] promotes the reaction [[[cupric chloride results in increased abundance of Copper] which results in increased lipid oxidation] which results in increased abundance of Malondialdehyde]], in Neurons, Cell Line, Transformed (PMID 40010429)
- Fatty Acids, Omega-3 inhibits the reaction [lead acetate results in increased locomotory behavior] (PMID 35527006)
- lead acetate results in increased locomotory behavior (PMID 35527006)
- [APOE alternative form co-treated with lead acetate] results in decreased memory, in Brain (PMID 28173832)
- [lead acetate results in increased abundance of Lead] which results in increased microglial cell activation, in Hippocampus, Microglia (PMID 36308466)
- [lead acetate results in increased abundance of Lead] which results in increased microglial cell activation, in Microglia, Cell Line (PMID 36308466)
- [[[lead acetate results in increased abundance of Lead] which results in increased positive regulation of reactive oxygen species metabolic process] which results in increased abundance of Reactive Oxygen Species] which results in increased microglial cell activation, in Microglia, Cell Line (PMID 36308466)
- [[lead acetate results in increased abundance of Lead] which affects mitochondrial calcium ion homeostasis] which affects the localization of Calcium, in Microglia, Cell Line, Mitochondria (PMID 36308466)
- [lead acetate results in increased abundance of Lead] which results in increased mitochondrial depolarization, in Spermatozoa, Mitochondria (PMID 36484981)
- Taurine inhibits the reaction [[lead acetate results in increased abundance of Lead] which results in increased mitochondrial depolarization], in Spermatozoa, Mitochondria (PMID 36484981)
- lead acetate affects mitochondrion organization, in Sertoli Cells, Cell Line (PMID 27236077)
- PPARGC1A protein inhibits the reaction [lead acetate affects mitochondrion organization], in Sertoli Cells, Cell Line (PMID 27236077)
- lead acetate affects multicellular organism aging, in Neocortex (PMID 22613225)
- [lead acetate results in increased abundance of Lead] which results in increased necrotic cell death, in Hepatocytes (PMID 38180308)
- [lead acetate results in increased abundance of Lead] which results in increased negative regulation of canonical Wnt signaling pathway, in Bone Marrow, Hematopoietic Stem Cells (PMID 37436718)
- [[lead acetate results in increased abundance of Lead] which results in increased negative regulation of canonical Wnt signaling pathway] which results in increased negative regulation of cell population proliferation, in Bone Marrow, Hematopoietic Stem Cells (PMID 37436718)
- lead acetate results in increased negative regulation of cell migration, in Brain, Microglia, Cell Line, Transformed (PMID 38281554)
- [lead acetate results in increased negative regulation of store-operated calcium entry] which results in increased negative regulation of cell migration, in Brain, Microglia, Cell Line, Transformed (PMID 38281554)
- STIM1 protein inhibits the reaction [lead acetate results in increased negative regulation of cell migration], in Brain, Microglia, Cell Line, Transformed (PMID 38281554)
- lead acetate affects negative regulation of cell population proliferation, in Microglia (PMID 23598043)
- lead acetate results in increased negative regulation of cell population proliferation, in Sertoli Cells, Cell Line (PMID 33932463)
- Clotrimazole inhibits the reaction [lead acetate results in increased negative regulation of cell size], in Erythrocytes (PMID 22033380)
- lead acetate results in increased negative regulation of cell size, in Erythrocytes (PMID 22033380)
- [S-allylcysteine co-treated with Clotrimazole] inhibits the reaction [lead acetate results in increased negative regulation of cell size], in Erythrocytes (PMID 22033380)
- S-allylcysteine inhibits the reaction [lead acetate results in increased negative regulation of cell size], in Erythrocytes (PMID 22033380)
- Glycine inhibits the reaction [lead acetate results in increased negative regulation of flagellated sperm motility], in Epididymis, Spermatozoa (PMID 36088639)
- lead acetate results in increased negative regulation of flagellated sperm motility, in Epididymis, Spermatozoa (PMID 36088639)
- [sodium arsenite co-treated with Cadmium Chloride co-treated with lead acetate] results in increased negative regulation of G1/S transition of mitotic cell cycle, in 3T3 Cells (PMID 24782466)
- lead acetate results in increased negative regulation of glutathione peroxidase activity, in Liver (PMID 30623991)
- lead acetate affects negative regulation of interleukin-6 production, in Microglia (PMID 23598043)
- Verapamil inhibits the reaction [lead acetate results in increased negative regulation of lipoprotein lipid oxidation], in Kidney (PMID 23428833)
- Glycine inhibits the reaction [lead acetate results in increased negative regulation of mitochondrial membrane potential], in Spermatozoa, Mitochondria (PMID 36088639)
- lead acetate results in increased negative regulation of mitochondrial membrane potential, in Spermatozoa, Mitochondria (PMID 36088639)
- [sodium arsenite co-treated with Cadmium Chloride co-treated with lead acetate] results in increased negative regulation of mitotic cell cycle, in 3T3 Cells (PMID 24782466)
- Glycine inhibits the reaction [lead acetate results in increased negative regulation of multicellular organism growth], in Body Regions (PMID 36088639)
- lead acetate results in increased negative regulation of multicellular organism growth, in Body Regions (PMID 36088639)
- HDAC2 protein promotes the reaction [lead acetate results in increased negative regulation of myoblast differentiation], in Myoblasts, Cell Line (PMID 37797690)
- lead acetate results in increased negative regulation of myoblast differentiation, in Myoblasts, Cell Line (PMID 37797690)
- lead acetate results in increased negative regulation of myoblast fusion, in Myoblasts, Cell Line (PMID 37797690)
- [APOE alternative form co-treated with lead acetate] results in increased negative regulation of neurogenesis, in Brain, Hippocampus (PMID 28173832)
- [APOE alternative form co-treated with lead acetate] results in increased negative regulation of neuron differentiation, in Brain, Dentate Gyrus (PMID 28173832)
- [APOE alternative form co-treated with lead acetate] results in increased negative regulation of neuron maturation, in Brain, Dentate Gyrus (PMID 28173832)
- Glycine inhibits the reaction [lead acetate results in increased negative regulation of organ growth], in Epididymis (PMID 36088639)
- Glycine inhibits the reaction [lead acetate results in increased negative regulation of organ growth], in Vas Deferens (PMID 36088639)
- lead acetate results in increased negative regulation of organ growth, in Liver (PMID 30623991)
- lead acetate results in increased negative regulation of organ growth, in Epididymis (PMID 36088639)
- lead acetate results in increased negative regulation of organ growth, in Vas Deferens (PMID 36088639)
- Glycine inhibits the reaction [lead acetate results in increased negative regulation of oxidoreductase activity], in Spermatozoa, Mitochondria (PMID 36088639)
- lead acetate results in increased negative regulation of oxidoreductase activity, in Spermatozoa, Mitochondria (PMID 36088639)
- Fatty Acids, Omega-3 inhibits the reaction [lead acetate results in increased negative regulation of protein localization to nucleus], in Brain (PMID 35527006)
- Fatty Acids, Omega-3 inhibits the reaction [[lead acetate results in increased negative regulation of protein localization to nucleus] which affects the localization of NFE2L2 protein], in Brain (PMID 35527006)
- lead acetate results in increased negative regulation of protein localization to nucleus, in Brain (PMID 35527006)
- [lead acetate results in increased negative regulation of protein localization to nucleus] which affects the localization of NFE2L2 protein, in Brain (PMID 35527006)
- lead acetate results in increased negative regulation of skeletal muscle tissue development, in Muscle, Skeletal (PMID 37797690)
- lead acetate results in increased negative regulation of store-operated calcium entry, in Brain, Microglia, Cell Line, Transformed (PMID 38281554)
- STIM1 protein inhibits the reaction [lead acetate results in increased negative regulation of store-operated calcium entry], in Brain, Microglia, Cell Line, Transformed (PMID 38281554)
- Fatty Acids, Omega-3 inhibits the reaction [lead acetate results in increased negative regulation of superoxide dismutase activity], in Brain (PMID 35527006)
- lead acetate results in increased negative regulation of superoxide dismutase activity, in Brain (PMID 35527006)
- Nimodipine inhibits the reaction [lead acetate affects negative regulation of superoxide dismutase activity], in Kidney (PMID 23428833)
- Verapamil inhibits the reaction [lead acetate affects negative regulation of superoxide dismutase activity], in Kidney (PMID 23428833)
- [lead acetate results in increased abundance of Lead] which results in increased negative regulation of synapse assembly, in Retinal Neurons (PMID 28050121)
- lead acetate results in increased negative regulation of synapse assembly, in Superior Olivary Complex, Neurons (PMID 27771255)
- Glycine inhibits the reaction [lead acetate results in increased negative regulation of testosterone biosynthetic process], in Testis (PMID 36088639)
- lead acetate results in increased negative regulation of testosterone biosynthetic process, in Testis (PMID 36088639)
- Glycine inhibits the reaction [lead acetate results in increased negative regulation of testosterone secretion], in Serum (PMID 36088639)
- lead acetate results in increased negative regulation of testosterone secretion, in Serum (PMID 36088639)
- [lead acetate results in increased abundance of Lead] which results in increased neuron death, in CA3 Region, Hippocampal (PMID 36308466)
- N-(1,2,3,5,6,7-hexahydro-S-indacen-4-ylcarbamoyl)-4-(2-hydroxy-2-propanyl)-2-furansulfonamide inhibits the reaction [[lead acetate results in increased abundance of Lead] which results in increased neuron death], in CA3 Region, Hippocampal (PMID 36308466)
- [lead acetate results in increased abundance of Lead] which results in increased oligodendrocyte cell fate specification, in Hippocampus, Oligodendroglia (PMID 32458983)
- [lead acetate results in increased abundance of Lead] which results in decreased oligodendrocyte progenitor proliferation, in Lateral Ventricles, Corpus Callosum, Oligodendrocyte Precursor Cells (PMID 39150886)
- Clotrimazole inhibits the reaction [lead acetate results in increased positive regulation of apoptotic process], in Erythrocytes (PMID 22033380)
- [diallyl disulfide co-treated with Clotrimazole] inhibits the reaction [lead acetate results in increased positive regulation of apoptotic process], in Erythrocytes (PMID 22033380)
- diallyl disulfide inhibits the reaction [lead acetate results in increased positive regulation of apoptotic process], in Erythrocytes (PMID 22033380)
- lead acetate affects positive regulation of apoptotic process, in Kidney (PMID 23428833)
- lead acetate results in increased positive regulation of apoptotic process, in Hippocampus, Neurons (PMID 21640820)
- lead acetate results in increased positive regulation of apoptotic process, in Neostriatum, Neurons (PMID 21640820)
- lead acetate results in increased positive regulation of apoptotic process, in Frontal Lobe, Neurons (PMID 21640820)
- Nimodipine inhibits the reaction [lead acetate affects positive regulation of apoptotic process], in Kidney (PMID 23428833)
- S-allylcysteine inhibits the reaction [lead acetate results in increased positive regulation of apoptotic process], in Erythrocytes (PMID 22033380)
- Verapamil inhibits the reaction [lead acetate affects positive regulation of apoptotic process], in Kidney (PMID 23428833)
- lead acetate results in decreased positive regulation of bone mineralization, in Femur (PMID 20643234)
- lead acetate results in increased positive regulation of bone remodeling, in Femur (PMID 20643234)
- lead acetate results in decreased positive regulation of cAMP-dependent protein kinase activity, in Brain (PMID 23501611)
- puerarin inhibits the reaction [lead acetate results in decreased positive regulation of cAMP-dependent protein kinase activity], in Brain (PMID 23501611)
- [lead acetate results in decreased abundance of Potassium] which results in increased positive regulation of cell death, in Erythrocytes (PMID 22033380)
- [lead acetate results in increased abundance of Hydroxyl Radical] which results in increased positive regulation of cell death, in Erythrocytes (PMID 22033380)
- [sodium arsenite co-treated with Cadmium Chloride co-treated with lead acetate] results in increased positive regulation of cellular senescence, in 3T3 Cells (PMID 24782466)
- Clotrimazole inhibits the reaction [lead acetate results in increased positive regulation of ceramide biosynthetic process], in Erythrocytes (PMID 22033380)
- lead acetate results in increased positive regulation of ceramide biosynthetic process, in Erythrocytes (PMID 22033380)
- [S-allylcysteine co-treated with Clotrimazole] inhibits the reaction [lead acetate results in increased positive regulation of ceramide biosynthetic process], in Erythrocytes (PMID 22033380)
- S-allylcysteine inhibits the reaction [lead acetate results in increased positive regulation of ceramide biosynthetic process], in Erythrocytes (PMID 22033380)
- lead acetate results in increased positive regulation of collagen metabolic process, in Femur (PMID 20643234)
- lead acetate results in increased positive regulation of extrinsic apoptotic signaling pathway via death domain receptors, in Erythrocytes (PMID 22033380)
- [S-allylcysteine co-treated with Clotrimazole] inhibits the reaction [lead acetate results in increased positive regulation of extrinsic apoptotic signaling pathway via death domain receptors], in Erythrocytes (PMID 22033380)
- 1,3-dimethylthiourea inhibits the reaction [lead acetate results in increased positive regulation of Fas signaling pathway], in Erythrocytes (PMID 22033380)
- Clotrimazole inhibits the reaction [lead acetate results in increased positive regulation of Fas signaling pathway], in Erythrocytes (PMID 22033380)
- Imipramine inhibits the reaction [lead acetate results in increased positive regulation of Fas signaling pathway], in Erythrocytes (PMID 22033380)
- lead acetate results in increased positive regulation of Fas signaling pathway, in Erythrocytes (PMID 22033380)
- [S-allylcysteine co-treated with Clotrimazole] inhibits the reaction [lead acetate results in increased positive regulation of Fas signaling pathway], in Erythrocytes (PMID 22033380)
- S-allylcysteine inhibits the reaction [lead acetate results in increased positive regulation of Fas signaling pathway], in Erythrocytes (PMID 22033380)
- Clotrimazole inhibits the reaction [lead acetate results in decreased positive regulation of glutathione peroxidase activity], in Erythrocytes (PMID 22033380)
- lead acetate results in decreased positive regulation of glutathione peroxidase activity, in Erythrocytes (PMID 22033380)
- [S-allylcysteine co-treated with Clotrimazole] inhibits the reaction [lead acetate results in decreased positive regulation of glutathione peroxidase activity], in Erythrocytes (PMID 22033380)
- S-allylcysteine inhibits the reaction [lead acetate results in decreased positive regulation of glutathione peroxidase activity], in Erythrocytes (PMID 22033380)
- 3,4-di-O-caffeoylquinic acid inhibits the reaction [lead acetate results in increased positive regulation of inflammatory response], in Brain (PMID 37385299)
- lead acetate results in increased positive regulation of inflammatory response, in Brain (PMID 37385299)
- lead acetate results in increased positive regulation of microglial cell activation, in Brain, Microglia, Cell Line, Transformed (PMID 38281554)
- lead acetate results in decreased positive regulation of nitric oxide biosynthetic process, in Brain (PMID 23501611, 23855546)
- puerarin inhibits the reaction [lead acetate results in decreased positive regulation of nitric oxide biosynthetic process], in Brain (PMID 23501611)
- Quercetin inhibits the reaction [lead acetate results in decreased positive regulation of nitric oxide biosynthetic process], in Brain (PMID 23855546)
- lead acetate results in decreased positive regulation of protein kinase B signaling, in Brain (PMID 23501611)
- puerarin inhibits the reaction [lead acetate results in decreased positive regulation of protein kinase B signaling], in Brain (PMID 23501611)
- 3,4-di-O-caffeoylquinic acid inhibits the reaction [[lead acetate results in increased positive regulation of reactive oxygen species biosynthetic process] which results in increased abundance of Malondialdehyde], in Brain (PMID 37385299)
- Clotrimazole inhibits the reaction [lead acetate results in increased positive regulation of reactive oxygen species biosynthetic process], in Erythrocytes (PMID 22033380)
- Curcumin inhibits the reaction [lead acetate results in increased positive regulation of reactive oxygen species biosynthetic process], in Blood (PMID 23292317)
- Curcumin inhibits the reaction [lead acetate results in increased positive regulation of reactive oxygen species biosynthetic process], in Kidney (PMID 23292317)
- Curcumin inhibits the reaction [lead acetate results in increased positive regulation of reactive oxygen species biosynthetic process], in Liver (PMID 23292317)
- [diallyl disulfide co-treated with Clotrimazole] inhibits the reaction [lead acetate results in increased positive regulation of reactive oxygen species biosynthetic process], in Erythrocytes (PMID 22033380)
- diallyl disulfide inhibits the reaction [lead acetate results in increased positive regulation of reactive oxygen species biosynthetic process], in Erythrocytes (PMID 22033380)
- Glycine inhibits the reaction [lead acetate results in increased positive regulation of reactive oxygen species biosynthetic process], in Testis (PMID 36088639)
- Glycine inhibits the reaction [lead acetate results in increased positive regulation of reactive oxygen species biosynthetic process], in Spermatozoa (PMID 36088639)
- [[lead acetate results in increased abundance of Lead] which results in increased positive regulation of reactive oxygen species biosynthetic process] which results in increased abundance of Reactive Oxygen Species, in Microglia, Cell Line, Mitochondria (PMID 36308466)
- lead acetate results in increased positive regulation of reactive oxygen species biosynthetic process, in Brain (PMID 23501611, 23855546)
- lead acetate results in increased positive regulation of reactive oxygen species biosynthetic process, in Blood (PMID 23292317)
- lead acetate results in increased positive regulation of reactive oxygen species biosynthetic process, in Erythrocytes (PMID 22033380)
- lead acetate results in increased positive regulation of reactive oxygen species biosynthetic process, in Kidney (PMID 23292317)
- lead acetate results in increased positive regulation of reactive oxygen species biosynthetic process, in Liver (PMID 23292317, 30623991)
- lead acetate results in increased positive regulation of reactive oxygen species biosynthetic process, in Testis (PMID 36088639)
- lead acetate results in increased positive regulation of reactive oxygen species biosynthetic process, in Spermatozoa (PMID 36088639)
- [lead acetate results in increased positive regulation of reactive oxygen species biosynthetic process] which results in increased abundance of Malondialdehyde, in Brain (PMID 37385299)
- MitoTEMPO inhibits the reaction [[[lead acetate results in increased abundance of Lead] which results in increased positive regulation of reactive oxygen species biosynthetic process] which results in increased abundance of Reactive Oxygen Species], in Microglia, Cell Line, Mitochondria (PMID 36308466)
- puerarin inhibits the reaction [lead acetate results in increased positive regulation of reactive oxygen species biosynthetic process], in Brain (PMID 23501611)
- Quercetin inhibits the reaction [lead acetate results in increased positive regulation of reactive oxygen species biosynthetic process], in Brain (PMID 23855546)
- [S-allylcysteine co-treated with Clotrimazole] inhibits the reaction [lead acetate results in increased positive regulation of reactive oxygen species biosynthetic process], in Erythrocytes (PMID 22033380)
- S-allylcysteine inhibits the reaction [lead acetate results in increased positive regulation of reactive oxygen species biosynthetic process], in Erythrocytes (PMID 22033380)
